TM7SF2 (Homo sapiens): relations recorded in HumanCyc
Pathway Commons derived these pairs by rule from the database's reactions. Any PMIDs belong to those reactions, and may not test the pair.

TM7SF2 controls consumption of 4alpha-Methylfecosterol.
TM7SF2 controls production of 4alpha-methyl-5alpha-ergosta-8,14,24(28)-trien-3beta-ol.